Candidate Homo sapiens genes, from OCR of the figure and alias matching: MYD88, PTEN, IRF3, IL6

Caption: A. Pathogens: Figure depicts age-associated changes in signaling mechanisms leading to increased cytokine secretion in response to pathogens and decreased phagocytosis and migration of DCs. Increased basal expression of PTEN results in inhibition of activation of AKT kinase of PI3kinase signaling pathway. Reduced AKT phosphorylation functions as a positive regulator for TLR signaling leading to increased activation of p38 MAP kinase and NFκB which in turn result in increased proinflammatory cytokine secretion and inflammation. Reduced activation of AKT however inhibits phagocytosis and migration of DCs. B. Self Antigens: Figure depicts age-associated changes in signaling mechanisms leading to increased reactivity of DCs to self- antigens such as DNA. Increased basal level activation of NFκB leads to semi-maturation of DCs which results in enhanced response to self antigens and subsequent inflammation.
Paper: Impact of Aging on Dendritic Cell Functions in humans. Anshu Agrawal, et al. Ageing Res Rev. ;10(3):336-345. PMC3030666, F2
Pathway figure: Impact of Aging on Dendritic Cell Functions in humans
